Isopentenyl diphosphate biosynthesis via mevalonate pathway in Aeropyrum pernix (strain ATCC 700893 / DSM 11879 / JCM 9820 / NBRC 100138 / K1)

Class: Isoprenoid biosynthesis

Member: Anhydromevalonate phosphate decarboxylase, gene APE_2078, UniProt Q9YA60, EC 4.1.1.126
  (2E)-3-methyl-5-phosphooxypent-2-enoate + H(+) => isopentenyl phosphate + CO2 [RHEA:78971] PMID:30224495
  Cofactors: prenylated FMN, Mn(2+)
  Function: Catalyzes the conversion of trans-anhydromevalonate 5-phosphate (tAHMP) into isopentenyl phosphate (PubMed:30224495). Involved in the archaeal mevalonate (MVA) pathway, which provides fundamental precursors for isoprenoid biosynthesis, such as isopentenyl diphosphate (IPP) and dimethylallyl diphosphate (DMAPP) (PubMed:30224495, PubMed:31924615).
  Evidence for the pathway: experimental (PMID:31924615, PMID:30224495)
Member: Phosphomevalonate dehydratase large subunit, gene APE_2087.1, UniProt Q9YA51, EC 4.2.1.182
  (R)-5-phosphomevalonate => (2E)-3-methyl-5-phosphooxypent-2-enoate + H2O [RHEA:78975] PMID:30224495, PMID:36992929
  Cofactors: [4Fe-4S] cluster
  Regulation: Neither the addition of 1 mM Mg(2+) nor 1 mM Mn(2+) has a significant effect on the activity, whereas Zn(2+) causes almost complete inactivation (PubMed:36992929). Strongly inhibited by H(2)O(2), but not by EDTA or iodoacetamide (PubMed:36992929).
  Function: Component of a hydro-lyase that catalyzes the dehydration of mevalonate 5-phosphate (MVA5P) to form trans-anhydromevalonate 5-phosphate (tAHMP) (PubMed:30224495, PubMed:36992929). Involved in the archaeal mevalonate (MVA) pathway, which provides fundamental precursors for isoprenoid biosynthesis, such as isopentenyl diphosphate (IPP) and dimethylallyl diphosphate (DMAPP) (PubMed:30224495, PubMed:31924615).
  Evidence for the pathway: experimental (PMID:31924615, PMID:30224495)
Member: Phosphomevalonate dehydratase small subunit, gene APE_2089, UniProt Q9YA49, EC 4.2.1.182
  (R)-5-phosphomevalonate => (2E)-3-methyl-5-phosphooxypent-2-enoate + H2O [RHEA:78975] PMID:30224495, PMID:36992929
  Regulation: Neither the addition of 1 mM Mg(2+) nor 1 mM Mn(2+) has a significant effect on the activity, whereas Zn(2+) causes almost complete inactivation (PubMed:36992929). Strongly inhibited by H(2)O(2), but not by EDTA or iodoacetamide (PubMed:36992929).
  Function: Component of a hydro-lyase that catalyzes the dehydration of mevalonate 5-phosphate (MVA5P) to form trans-anhydromevalonate 5-phosphate (tAHMP) (PubMed:30224495, PubMed:36992929). Involved in the archaeal mevalonate (MVA) pathway, which provides fundamental precursors for isoprenoid biosynthesis, such as isopentenyl diphosphate (IPP) and dimethylallyl diphosphate (DMAPP) (PubMed:30224495, PubMed:31924615).
  Evidence for the pathway: experimental (PMID:31924615, PMID:30224495)

Sub-pathway: isopentenyl diphosphate from (R)-mevalonate
Step 1 of 3: Mevalonate kinase, gene mvk (APE_2439), UniProt Q9Y946, EC 2.7.1.36
  (R)-mevalonate + ATP = (R)-5-phosphomevalonate + ADP + H(+) [RHEA:17065]
  Cofactors: Mg(2+)
  Location: Cytoplasm
  Function: Catalyzes the phosphorylation of (R)-mevalonate (MVA) to (R)-mevalonate 5-phosphate (MVAP). Functions in the mevalonate (MVA) pathway leading to isopentenyl diphosphate (IPP), a key precursor for the biosynthesis of isoprenoid compounds such as archaeal membrane lipids.
  Evidence for the pathway: by sequence model
